CcpN regulon
Bacillus amyloliquefaciens FZB42, RegPrecise 3

Biological process: Gluconeogenesis
Regulator family: CcpN
Regulator locus tag: RBAM_023550
Regulog: CcpN - Bacillales
Regulator type: Transcription factor
Regulation mode: repressor
Size: 2 genes in 2 operons
Method: comparative genomics reconstruction; positions are relative to the first gene's start codon

Regulated operons:
Operon gapB
  Site: TTAATGTGTTATACTATATAT at -68 (score 5.1)
  gapB (RBAM_026060): NADPH-dependent glyceraldehyde-3-phosphate dehydrogenase (EC 1.2.1.13)
Operon pckA
  Site: GATATATGTTATACTAATTCC at -63 (score 4.7)
  pckA (RBAM_027580): Phosphoenolpyruvate carboxykinase [ATP] (EC 4.1.1.49)
